Curated chemical-gene interactions, Comparative Toxicogenomics Database
Organism: Mus musculus

Interactions in context:
- the compound analog inhibits the reaction [CD 437 results in increased cleavage of SP1 protein] (PMID 9343396)

Compound: tyrosyl-valyl-alanyl-aspartal (MeSH C118632)
